Type: synthetic organic

Targets:
- ADAM17 (inhibitor, inhibition; pKi 7.9; pig; PMID 11472217)
- MMP13 [MMP13] (inhibitor, inhibition; pKi 9.4; human; PMID 11472217)
- MMP15 [MMP15] (inhibitor, inhibition; pKi 7.7; human; PMID 11472217)
- MMP16 [MMP16] (inhibitor, inhibition; pKi 7.5; human; PMID 11472217)
- MMP7 [MMP7] (inhibitor, inhibition; pKi 9.1; human; PMID 11472217)
- MMP8 [MMP8] (inhibitor, inhibition; pKi 9.3; human; PMID 11472217)
- MMP9 [MMP9] (inhibitor, inhibition; pKi 9.1; human; PMID 11472217)

Ligand: SL422